Candidate Homo sapiens genes, from OCR of the figure and alias matching: INHA, PGM3

Caption: Pictorial representation of key enzymes, transporters and transferases involved in the mycolic acid biosynthetic pathway. β-ketoacyl-ACP synthase A (KasA), β-ketoacyl-ACP synthase B (KasB), β-ketoacyl-ACP reductase (MabA), β-hydroxyacyl-ACP dehydratase (Had), enoyl-ACP reductase (InhA), MtFab, acyl-CoA carboxylase (AccD), fatty acid adenylating enzyme (FadD32), polyketide synthase 13 (Pks13), Cg1 acetyltransferase (TmaT), mycobacterial membrane protein large (MmpL3), mycolyltransferases (Ag85 complex), trehalose monomycolate (TMM).
Paper: MmpL3 Inhibition: A New Approach to Treat Nontuberculous Mycobacterial Infections. Jigar P. Sethiya, et al. Int J Mol Sci. 2020 Sep;21(17):6202. PMC7503588, F2
Pathway figure: Pictorial representation of key enzymes, transporters and transferases involved in the mycolic acid biosynthetic pathway
